Pathway figure: A coordinated expression of biosynthetic enzymes controls the flux of juvenile hormone precursors in the corpora allata of mosquitoes
Paper: A coordinated expression of biosynthetic enzymes controls the flux of juvenile hormone precursors in the corpora allata of mosquitoes. Marcela Nouzova, et al. Insect Biochem Mol Biol. ;41(9):660-669. PMC3129432, F1

Caption: Precursors are in bold and connected by arrows. Enzymes are in italic. Numbers before the enzyme refers to the position in the pathway. Abbreviations for the enzymes are between brackets.
